Reaction: ATP + 1,2-Dipalmitoyl glycerol <-> ADP + Dipalmitoyl phosphatidic acid (SABIO-RK)

Escherichia coli: diacylglycerol kinase (EC 2.7.1.107), dgkA (P0ABN1). Source: Diglyceride kinase from Escherichia coli. Purification in organic solvent and some properties of the enzyme (PMID 218816).
  1,2-Dipalmitoyl glycerol + ATP => ADP + Dipalmitoyl phosphatidic acid; rate law Michaelis-Menten; 37 °C; Vmax 3.417e-05 mol s^-1 g^-1, concentration(ATP) 0.005 M, Km(1,2-Dipalmitoyl glycerol) 6.2e-05 M, concentration(1,2-Dipalmitoyl glycerol) 0 to 0.002 M, concentration(unknown compound) 0.0057 mg/ml
  1,2-Dipalmitoyl glycerol + ATP => Dipalmitoyl phosphatidic acid + ADP; rate law Michaelis-Menten; 37 °C; concentration(unknown compound) 0.0057 mg/ml, Km(ATP) 0.0014 M, Vmax 3.417e-05 mol s^-1 g^-1, concentration(ATP) 0 to 0.005 M, concentration(1,2-Dipalmitoyl glycerol) 0.002 M